12-hydroxy-9-octadecenoyl-CoA (cpd34904) in ModelSEED biochemistry

formula C39H64N7O18P3S, charge -4, mass 1043.952; SMILES CCCCCC[C@@H](O)C/C=C\CCCCCCCC(=O)SCCNC(=O)CCNC(=O)[C@H](O)C(C)(C)COP(=O)([O-])OP(=O)([O-])OC[C@H]1O[C@@H](n2cnc3c(N)ncnc32)[C@H](O)[C@@H]1OP(=O)([O-])[O-]; InChIKey BHVZCCKRRPYXCV-MGNVXPIMSA-J

Synonyms: (12R)-hydroxy-(9Z)-octadecenoyl-CoA; ricinoleoyl-CoA; ricinoleoyl-CoA(4-)

MetaCyc CPD-15364; ChEBI 139559

Formed in:
- O2 + 2 H+ + cis-octadec-9-enoyl-coa + 2 FERROCYTOCHROME-B5 <=> H2O + 2 FERRICYTOCHROME-B5 + 12-hydroxy-9-octadecenoyl-CoA (rxn47352)
Consumed in:
- 2-Lysophosphatidylcholines + 12-hydroxy-9-octadecenoyl-CoA <=> CoA + 1-ACYL-2-S-12-HYDROXYOLEOYL-SN-GLYCE (rxn40704, EC 2.3.1.23)
- H+ + RH + 12-hydroxy-9-octadecenoyl-CoA <=> CoA + CPD-17396 (rxn44017)
- H+ + Malonyl-CoA + 12-hydroxy-9-octadecenoyl-CoA <=> CoA + CO2 + 3-oxo-lesqueroloyl-CoA (rxn44663)
- Glycerophosphocholine + 12-hydroxy-9-octadecenoyl-CoA <=> CoA + (12R-hydroxy-9Z-octadecenoyl)-sn-glycero-3-phosphocholine (rxn54036)
- 12-hydroxy-9-octadecenoyl-CoA + 1,2-di-(12R-hydroxy-9Z-octadecenoyl)-sn-glycerol <=> CoA + 1,2,3-tri-(12R-hydroxy-9Z-octadecenoyl)-glycerol (rxn54115)